GOLPH3L
Organism: Homo sapiens
Identifier: Q9H4A5
Protein name: Golgi phosphoprotein 3-like

Regulation collected from pathway and interaction resources:
1. FOXP3 (Forkhead box protein P3) regulates transcription of GOLPH3L [HTRIdb; PMID 20554955]
2. hsa-miR-1185-2-3p targets the mRNA of GOLPH3L [miRTarBase; PMID 33509226]
3. hsa-miR-15a-5p targets the mRNA of GOLPH3L [miRecords; PMID 18362358]
4. hsa-miR-16 targets the mRNA of GOLPH3L [miRecords; PMID 18362358]
5. Binding partners, no direction known: HTT [IntAct, Lit-BM-17; PMID 23275563, 32814053]

Intercellular roles and location: intracellular